MNXR119228: reaction in the MetaNetX namespace

Reaction: dTDP-beta-L-evernosamine + S-adenosyl-L-homocysteine + H(+) = dTDP-beta-L-4-epi-vancosamine + S-adenosyl-L-methionine
Mass and charge balanced.
EC numbers: 2.1.1

The same reaction in each source database:
- MetaCyc RXN-15232: S-adenosyl-L-methionine + dTDP-beta-L-4-epi-vancosamine => dTDP-beta-L-evernosamine + S-adenosyl-L-homocysteine + H+
- ModelSEED rxn44047: S-Adenosyl-L-methionine + dTDP-L-epivancosamine = S-Adenosyl-homocysteine + H+ + dTDP-beta-L-evernosamine
